Curated chemical-gene interactions, Comparative Toxicogenomics Database (part 1 of 2)
Organism: Mus musculus

The compound results in increased expression of mRNA:
- A1cf, Abcc6, Abhd15, Acat2, Soat2, Acat3, Ace, Ace2, Acot12, Acot3, Acot4, Acot5, Acsm1, Adamts15, Adh7, Adhfe1, Adtrp, Akr1b7, Alpl, Alppl2, Ang, Ang2, Ang3, Ang4, Ankrd65, Anpep, Aoah, Apob, Apobec2, Apoe, Apom, Aqp1, Asb2, Ass1, Astn1, Atp1a4, B3gat2, Baat, C1qtnf3, C3, Cabp4, Cadps2, Camk1g, Cckar, Ccl2, Ccl7, Cd72, Cd83, Cdhr2, Ces2b, Ces2c, Chst13, Clec7a, Cmah, Cndp1, Cnnm1, Cntfr, Col16a1, Crabp1, Crygs, Csf1r, Csf2, Cst13, Cubn, Cxcl5, Ackr3, Cyp24a1, Cyp2d26, Cyp2j11, Cyp2j5, Cyp4a10, Cyp4a12a, Cyp4a12b, Cyp4a31, Dlgap3, Dmc1, Dnaaf6, Dnah1, Dnase1, Dnph1, Dusp26, Efcab10, Emid1, Enpp6, Epha7, Eps8l3, Esam, Etnppl, Fam25a, Fbp2, Fbxo40, Fga, Fgf21, Flacc1, G6pc1, Gas7, Gatm, Gchfr, Gclm, Ggt1, Gimap1, Gimap8, Gimap9, Gldc, Glipr2, Glyctk, Gna14, Gpr50, Gpx1, Gsn, Gsr, Gsta1, Gsta2, Gsta4, Gstm1, Gstm3, H2-Q10, Haao, Heyl, Hgd, Hivep3, Hnf4a, Hnf4aos, Homer2, Hsd3b3, Icam5, Ifi27l2b, Igf2bp3, Igfbp1, Ighv2-9, Il11, Inmt, Itgax, Itih3, Jph2, Kbtbd13, Kcne4, Kcnip4, Kif5a, Kmo, Krt17, Kynu, Lce1f, Lpar3, Lrrc25, Lrrc43, Ltbp1, Mapk8, Megf6, Meox1, Mindy4 (PMID 26655953)
- Miox, Mogat2, Ms4a6d, Muc13, Mybl1, Myo18b, Myo1f, Naip1, Nat8b-ps, Ncoa7, Necab2, Necab3, Nherf4, Nhsl2, Nos1, Npm3, Nqo1, Nr1i2, Olfml1, Or2l13b, Or5ac24, Osgin1, Padi2, Pbld2, Pcdh8, Pcx, Pde6h, Pdxk, Pdzd2, Pgpep1l, Phlda2, Pik3ap1, Pla1a, Pla2g12b, Pls1, Pnpla3, Ppara, Prodh2, Ptprr, Rab11fip4, Rab38, Rarres2, Rbp4, Reep6, Rfx5, Rnase4, Rnf152, Rtl5, Runx1t1, Satb2, Sectm1b, Sema3c, Sema4g, Sema5b, Serpina1a, Serpina1c, Serpina1d, Serpina1e, Serpina4-ps1, Serpinf2, Sgk2, Shank2, Slc13a1, Slc13a2, Slc13a3, Slc17a1, Slc17a3, Slc17a4, Slc18a1, Slc19a3, Slc22a6, Slc22a8, Slc25a15, Slc25a43, Slc26a6, Slc2a5, Slc39a5, Slc3a1, Slc51a, Slc5a1, Slc5a9, Slc6a13, Slc6a20b, Slc7a9, Tzmp1, Smlr1, Sox18, Sp8, Spp2, Srl, St3gal5, Stc2, Stkld1, Stra6l, Sult1a1, Sun3, Susd3, Syna, Synm, Syt9, Sytl3, Tac1, Tcam1, Teddm1a, Tgfbi, Tkfc, Tm4sf4, Tm6sf2, Tmem174, Tmem179, Tmt1b, Tnfrsf9, Tnfsf15, Trf, Trim54, Ttbk1, Ttc36, Ubd, Unc13c, Unc5cl, Uroc1, Vmn1r231, Vnn1, Vwce, Xpnpep2, Zdhhc19 (PMID 26655953)
- Abcb4, Abcc3, Cyp27a1, Slc10a1, Slc27a5, Slco1b2 (PMID 27609522)
- Abcb11, Abcg5, Fabp6, Fgf15 (PMID 22918042)
- Abcg8, Scarb1 (PMID 30996006)
- Hhex, Nr0b2 (PMID 19072826)
- Apoa1 (PMID 30245210)
- Fgf15 (PMID 22961653)
- Slc51b (PMID 23178280)
- Sod3 (PMID 25496033)
- Sqstm1 (PMID 22952826)

The compound results in decreased expression of mRNA:
- Abi3bp, Acnat2, Adamts5, Adgra1, Adgrf4, Ankrd34b, Apol9a, Arg2, Atp6v0d2, C4bp, Calcr, Casp12, Cdh17, Chrna7, Cldn11, Clstn2, Cmpk2, Crct1, Crispld2, Cyp2j13, Cysltr1, Ddx43, Dio1, Dock2, Duxbl1, Egln3, Elf5, Enpp2, Epgn, Erbb4, Fa2h, Fam163a, Fam171a2, Fbxw15, Frzb, Fst, Gbp6, Gtsf1, H19, Hes2, Hif1a, Hif3a, Hkdc1, Hnmt, Hrg, Hsd3b2, Hsd3b4, Icos, Id4, Ifit1, Ifit1bl1, Ighv6-3, Iigp1, Ip6k3, Isg15, Jakmip1, Kbtbd11, Kcne5, Kcnh8, Kcnip3, Kcnj4, Klhl14, Klk1b5, Lama4, Lgi2, Lgi3, Lhx9, Lrrn3, Me3, Megf11, Mfsd2a, Mgarp, Mmp7, Mx1, Mybpc2, Myh3, Mylpf, Myo1h, Nol3, Npy6r, Ntsr1, Nwd2, Oas2, Or5b94, Orly, Pianp, Pid1, Pllp, Plxdc1, Pp2d1, Ppp1r10, Ppp1r3c, Ppp1r3g, Ppp2r2b, Ppp4r4, Prl6a1, Prom2, Prr15, Ptger3, Ptgfr, Rasgrp1, Rhcg, Rpl3l, Rprm, Rsad2, Serpina3i, Serpina3n, Serpina6, Shisa9, Slc12a3, Slc13a5, Slc16a14, Slc16a3, Slc35f3, Slc9a3, Smad9, Snap91, Sprr2f, Sprr2g, St8sia6, Stk32a, Tbpl2, Tgtp2, Tmed6, Triml2, Trpc3, Tslp, Txk, Ube2ql1, Usp18, Vegfd, Vmn1r26, Vsig4, Wdr7, Wdr86, Wscd2, Zbtb16, Zfp626 (PMID 26655953)
- Adgre1, Ccl2, Cd36, Cd68, G6pc1, Il1b, Itgam, Itgax, Pck1, Tnf (PMID 23371517)
- Ahcyl2, Gnmt, Mtfmt, Mthfr, Pemt (PMID 29416063)
- Fshr, Gfra1, Nanog, Nr0b1, Stra8 (PMID 30245210)
- Cyp7a1 (PMID 27609522)
- Pdk4 (PMID 25689681)

The compound results in increased expression of protein:
- Abcb11, Fgf15 (PMID 22961653)
- Fgf15, Slc10a1 (PMID 27609522)
- Hyou1 (PMID 23178280)
- Sqstm1 (PMID 22952826)

The compound results in decreased expression of protein:
- Aldh2, Eno1, Haao (PMID 23178280)
- Cd36 (PMID 23371517)

The compound results in increased activity of protein:
- Nr1h4 (PMID 36511616)

The compound results in increased phosphorylation of protein:
- Nr1h4 (PMID 29968724)

The compound results in decreased phosphorylation of protein:
- Parp1 (PMID 23178280)

Interactions in context:
- ATP7B protein affects the reaction [the compound results in increased expression of ABCB11 mRNA] (PMID 26241054)
- epiallopregnanolone sulfate inhibits the reaction [the compound results in increased expression of ABCB11 mRNA] (PMID 22961653)
- epiallopregnanolone sulfate inhibits the reaction [the compound results in increased expression of ABCB11 protein] (PMID 22961653)
- [the compound binds to and results in increased activity of NR1H4 protein] which results in increased expression of ABCB11 mRNA (PMID 22540009)
- the compound inhibits the reaction [ATP7B gene mutant form results in decreased expression of ABCB11 mRNA] (PMID 26241054)
- the compound inhibits the reaction [Oleanolic Acid results in decreased expression of ABCB11 mRNA] (PMID 37028458, 39030772)
- the compound inhibits the reaction [Oleanolic Acid results in decreased expression of ABCB11 protein] (PMID 37028458)
- NR1H4 gene mutant form inhibits the reaction [the compound results in increased expression of ABCB11 mRNA] (PMID 22918042)
- NR1H4 protein promotes the reaction [the compound results in increased expression of ABCB11 protein] (PMID 22961653)
- the compound inhibits the reaction [Oleanolic Acid results in decreased expression of ABCC2 mRNA] (PMID 37028458, 39030772)
- the compound inhibits the reaction [Oleanolic Acid results in decreased expression of ABCC2 protein] (PMID 37028458)
- FGF15 gene mutant form inhibits the reaction [the compound results in increased expression of ABCG5 mRNA] (PMID 30996006)
- NR1H4 gene mutant form inhibits the reaction [the compound results in increased expression of ABCG5 mRNA] (PMID 22918042)
- FGF15 gene mutant form inhibits the reaction [the compound results in increased expression of ABCG8 mRNA] (PMID 30996006)
- the compound promotes the reaction [NR1H4 protein binds to ACTG1 gene] (PMID 20091679)
- NR0B2 protein promotes the reaction [the compound results in decreased expression of AHCYL2 mRNA] (PMID 29416063)
- the compound inhibits the reaction [Oleanolic Acid results in increased expression of AKP3 protein] (PMID 39030772)
- bisphenol A inhibits the reaction [the compound results in increased expression of APOA1 mRNA] (PMID 30245210)
- the compound inhibits the reaction [bisphenol A results in increased expression of APOA1 mRNA] (PMID 30245210)
- NR1H4 gene mutant form inhibits the reaction [the compound results in increased expression of APOA1 mRNA] (PMID 30245210)
- Stigmasterol promotes the reaction [the compound results in increased expression of APOA1 mRNA] (PMID 30245210)
- the compound promotes the reaction [NR1H4 protein binds to APOE gene] (PMID 20091679)
- the compound inhibits the reaction [Arsenic results in decreased expression of APRT protein] (PMID 37888683)
- the compound inhibits the reaction [[caffeic acid phenethyl ester co-treated with Dietary Fats] results in decreased expression of ATF6 mRNA] (PMID 28223344)
- ATP7B protein affects the reaction [the compound results in increased expression of NR0B2 mRNA] (PMID 26241054)
- the compound inhibits the reaction [ATP7B gene mutant form results in decreased expression of NR0B2 mRNA] (PMID 26241054)
- the compound promotes the reaction [NR1H4 protein binds to BCCIP gene] (PMID 20091679)
- the compound promotes the reaction [NR1H4 protein binds to CAPRIN1 gene] (PMID 20091679)
- the compound inhibits the reaction [[triptolide co-treated with TNF protein] results in increased cleavage of CASP1 protein] (PMID 36328986)
- the compound inhibits the reaction [[triptolide co-treated with Lipopolysaccharides] results in increased cleavage of CASP4 protein] (PMID 36328986)
- the compound inhibits the reaction [Oleic Acid results in increased expression of CD36 protein] (PMID 23371517)
- the compound promotes the reaction [NR1H4 protein binds to CDK5RAP2 gene] (PMID 20091679)
- the compound promotes the reaction [NR1H4 protein binds to CEBPB gene] (PMID 20091679)
- the compound inhibits the reaction [[caffeic acid phenethyl ester co-treated with Dietary Fats] results in decreased expression of CERS2 mRNA] (PMID 28223344)
- the compound inhibits the reaction [[caffeic acid phenethyl ester co-treated with Dietary Fats] results in decreased expression of CERS4 mRNA] (PMID 28223344)
- the compound promotes the reaction [NR1H4 protein binds to CKS2 gene] (PMID 20091679)
- the compound promotes the reaction [NR1H4 protein binds to CNNM3 gene] (PMID 20091679)
- the compound inhibits the reaction [Arsenic results in decreased expression of CSE1L protein] (PMID 37888683)
- FGFR4 protein affects the reaction [[the compound results in increased activity of NR1H4 protein] which results in decreased expression of CYP7A1 mRNA] (PMID 22467244)
- [the compound binds to and results in increased activity of NR1H4 protein] which results in decreased expression of CYP7A1 mRNA (PMID 22540009)
- the compound inhibits the reaction [Oleanolic Acid results in decreased expression of CYP7A1 mRNA] (PMID 37028458)
- the compound inhibits the reaction [Oleanolic Acid results in decreased expression of CYP7A1 protein] (PMID 37028458)
- [the compound results in increased activity of NR1H4 protein] which results in decreased expression of CYP7A1 mRNA (PMID 22467244)
- systhane inhibits the reaction [the compound results in decreased expression of CYP7A1 mRNA] (PMID 36511616)
- the compound inhibits the reaction [Arsenic results in decreased expression of CYP7B1 protein] (PMID 37888683)
- the compound inhibits the reaction [Oleanolic Acid results in decreased expression of CYP8B1 mRNA] (PMID 37028458)
- the compound inhibits the reaction [Oleanolic Acid results in decreased expression of CYP8B1 protein] (PMID 37028458)
- the compound inhibits the reaction [[caffeic acid phenethyl ester co-treated with Dietary Fats] results in decreased expression of DDIT3 mRNA] (PMID 28223344)
- the compound inhibits the reaction [[caffeic acid phenethyl ester co-treated with Dietary Fats] results in decreased expression of DEGS2 mRNA] (PMID 28223344)
- the compound promotes the reaction [NR1H4 protein binds to ELL2 gene] (PMID 20091679)
- the compound inhibits the reaction [Arsenic results in decreased expression of EPPK1 protein] (PMID 37888683)
- NR1H4 gene mutant form inhibits the reaction [the compound results in increased expression of FABP6 mRNA] (PMID 22918042)
- the compound inhibits the reaction [Arsenic results in decreased expression of FADS2 protein] (PMID 37888683)
- the compound promotes the reaction [NR1H4 protein binds to FCNA gene] (PMID 20091679)
- the compound promotes the reaction [NR1H4 protein binds to FGA gene] (PMID 20091679)
- FGF15 gene mutant form inhibits the reaction [the compound results in increased expression of SCARB1 mRNA] (PMID 30996006)
- [the compound co-treated with Dietary Fats] results in decreased expression of FGF15 mRNA (PMID 28223344)
- the compound inhibits the reaction [[caffeic acid phenethyl ester co-treated with Dietary Fats] results in decreased expression of FGF15 mRNA] (PMID 28223344)
- the compound promotes the reaction [NR1H4 protein binds to FGF15 gene] (PMID 20091679)
- NR1H4 gene mutant form inhibits the reaction [the compound results in increased expression of FGF15 mRNA] (PMID 22918042)
- systhane inhibits the reaction [the compound results in increased expression of FGF15 mRNA] (PMID 36511616)
- epiallopregnanolone sulfate inhibits the reaction [the compound results in increased expression of FGF19 mRNA] (PMID 22961653)
- epiallopregnanolone sulfate inhibits the reaction [the compound results in increased expression of FGF19 protein] (PMID 22961653)
- bisphenol A inhibits the reaction [the compound results in decreased expression of FSHR mRNA] (PMID 30245210)
- NR1H4 gene mutant form inhibits the reaction [the compound results in decreased expression of FSHR mRNA] (PMID 30245210)
- Stigmasterol inhibits the reaction [the compound results in decreased expression of FSHR mRNA] (PMID 30245210)
- the compound affects the reaction [Arsenic results in decreased expression of FTL1 protein] (PMID 37888683)
- the compound promotes the reaction [NR1H4 protein binds to GATD1 gene] (PMID 20091679)
- bisphenol A inhibits the reaction [the compound results in decreased expression of GFRA1 mRNA] (PMID 30245210)
- Stigmasterol inhibits the reaction [the compound results in decreased expression of GFRA1 mRNA] (PMID 30245210)
- NR0B2 protein promotes the reaction [the compound results in decreased expression of GNMT mRNA] (PMID 29416063)
- the compound inhibits the reaction [Oleanolic Acid results in increased expression of GOT1 protein] (PMID 39030772)
- the compound promotes the reaction [NR1H4 protein binds to GPBP1 gene] (PMID 20091679)
- the compound inhibits the reaction [Oleanolic Acid results in increased activity of GPT protein] (PMID 37028458)
- the compound inhibits the reaction [Oleanolic Acid results in increased expression of GPT protein] (PMID 39030772)
- the compound inhibits the reaction [[triptolide co-treated with TNF protein] results in increased cleavage of GSDMD protein] (PMID 36328986)
- the compound promotes the reaction [NR1H4 protein binds to GTF2A2 gene] (PMID 20091679)
- the compound affects the reaction [Arsenic results in decreased expression of H2AX protein] (PMID 37888683)
- NR1H4 mutant form inhibits the reaction [the compound results in increased expression of HHEX mRNA] (PMID 19072826)
- the compound promotes the reaction [NR1H4 protein binds to HMGA1 gene] (PMID 20091679)
- the compound inhibits the reaction [[caffeic acid phenethyl ester co-treated with Dietary Fats] results in decreased expression of HSPA5 mRNA] (PMID 28223344)
- the compound promotes the reaction [NR1H4 protein binds to IGFALS gene] (PMID 20091679)
- the compound promotes the reaction [NR1H4 protein binds to IL17B gene] (PMID 20091679)
- the compound inhibits the reaction [[triptolide co-treated with TNF protein] results in increased expression of IL1B mRNA] (PMID 36328986)
- the compound affects the reaction [Arsenic results in decreased expression of INPP1 protein] (PMID 37888683)
- the compound inhibits the reaction [[caffeic acid phenethyl ester co-treated with Dietary Fats] results in decreased expression of ITPR1 mRNA] (PMID 28223344)
- the compound promotes the reaction [NR1H4 protein binds to LDHA gene] (PMID 20091679)
- the compound inhibits the reaction [Hydrogen Peroxide results in increased phosphorylation of MAPK8 protein] (PMID 25496033)
- the compound inhibits the reaction [Tetradecanoylphorbol Acetate results in increased phosphorylation of MAPK8 protein] (PMID 25496033)
- the compound inhibits the reaction [Hydrogen Peroxide results in increased phosphorylation of MAPK9 protein] (PMID 25496033)
- the compound inhibits the reaction [Tetradecanoylphorbol Acetate results in increased phosphorylation of MAPK9 protein] (PMID 25496033)
- the compound inhibits the reaction [[caffeic acid phenethyl ester co-treated with Dietary Fats] results in decreased expression of MFN2 mRNA] (PMID 28223344)
- the compound promotes the reaction [NR1H4 protein binds to MIR126 gene] (PMID 20091679)
- the compound promotes the reaction [NR1H4 protein binds to MIR499 gene] (PMID 20091679)
- NR0B2 protein promotes the reaction [the compound results in decreased expression of MTFMT mRNA] (PMID 29416063)
- NR0B2 protein promotes the reaction [the compound results in decreased expression of MTHFR mRNA] (PMID 29416063)
- the compound affects the reaction [Arsenic results in decreased expression of MUP8 protein] (PMID 37888683)
- bisphenol A inhibits the reaction [the compound results in decreased expression of NANOG mRNA] (PMID 30245210)
- Stigmasterol inhibits the reaction [the compound results in decreased expression of NANOG mRNA] (PMID 30245210)
- the compound promotes the reaction [NR1H4 protein binds to NAT2 gene] (PMID 20091679)
- the compound affects the reaction [Arsenic results in decreased expression of ND4 protein] (PMID 37888683)
- the compound inhibits the reaction [[triptolide co-treated with TNF protein] results in increased expression of NLRP3 protein] (PMID 36328986)
- the compound inhibits the reaction [Arsenic results in decreased expression of NME1 protein] (PMID 37888683)
- the compound promotes the reaction [Stigmasterol results in increased expression of NR0B1 mRNA] (PMID 30245210)
- NR1H4 gene mutant form inhibits the reaction [the compound results in decreased expression of NR0B1 mRNA] (PMID 30245210)
- Stigmasterol inhibits the reaction [the compound results in decreased expression of NR0B1 mRNA] (PMID 30245210)
- [the compound binds to and results in increased activity of NR1H4 protein] which results in increased expression of NR0B2 mRNA (PMID 21480330, 22540009)

Compound: GW 4064 (MeSH C412815)
